Curated chemical-gene interactions, Comparative Toxicogenomics Database
Organism: Canis lupus familiaris

Effects on cell and tissue processes:
- the compound affects regulation of blood circulation, in Cardiovascular System (PMID 6195856)
- the compound affects the reaction [Dextrans affects regulation of blood circulation], in Cardiovascular System (PMID 6195856)

Compound: Dihydroergotamine (MeSH D004087)
